Pathway figure: Signal transduction through the mTOR complexes
Paper: Oncogenic Signalling through Mechanistic Target of Rapamycin (mTOR): A Driver of Metabolic Transformation and Cancer Progression. Ellie Rad, et al. Cancers (Basel). 2018 Jan;10(1):5. PMC5789355, F1
Automatic matches of the figure's words to Homo sapiens gene names (unchecked): PTEN, PDK1, MTOR, DEPTOR, SGK1, TSC2, TSC1, RHEB, STAT3, CAD, EIF4E, EIF4B

Caption: Signal transduction through the mTOR complexes. Growth signals from tyrosine receptor kinases are relayed through the Phosphoinositide 3-kinase (PI3K)/phosphoinositide-dependent kinase 1 (PDK1)/AKT and Ras (Rat sarcoma) signalling pathway to inhibit the tumour suppressor TSC1/TSC2. TSC1/TSC2 acts as a Ras homolog enriched in brain GTPase activating protein (RhebGAP), converting active Rheb-GTP to an inactive GDP-bound state. When TSC1/TSC2 is turned off, Rheb is GTP-bound, and mTORC1 is activated to promote cell growth. mTORC1 regulates protein translation through Eukaryotic translation initiation factor 4E-binding protein 1/Eukaryotic translation initiation factor 4E (4E-BP1/eIF4E) and S6K1 and eukaryotic translation initiation factor 4B/eukaryotic elongation factor 2 kinase (eIF4B/EF2K), inducing metabolic transformation through the regulation of signal transducer and activator of transcription 3/hypoxia inducible factor-1α (STAT3/HIF-1α) and carbamoyl-phosphate synthetase 2, aspartate transcarbamylase, and dihydroorotase (CAD). HIF-1α protein synthesis is also upregulated in an eIF4F and S6K1-dependent manner. mTORC2 regulates the cytoskeleton and cell survival through serum and glucocorticoid-regulated kinase 1 (SGK1) and protein kinase Cα (PKCα).
